MNXR135909: Octadecenoate (n-C18:1) transport via facilitated irreversible diffusion (extracellular to periplasm)

Reaction: octadecenoate [side 1] = octadecenoate [side 2]
Mass and charge balanced. Transport between compartments.
Compounds:
- octadecenoate (MNXM65309; chebi:78049), CO2*, charge -1, SMILES [*]C(=O)[O-]

The same reaction in each source database:
- ModelSEED rxn09035 (Octadecenoate (n-C18:1) transport via facilitated irreversible diffusion (extracellular to periplasm); OCDCEAtexi; Octadecenoate (n-C18:1) transport in via uniport; Octadecenoate (n-C18:1) transport via facilitated irreversible diffusion; fatty acid transport (18:1(11Z))): octadecenoate [inside] = octadecenoate [outside]
- ModelSEED rxn09668 (Octadecenoate (n-C18:1) transport in via uniport; OCDCEAt; Octadecenoate (n-C18:1) transport via facilitated irreversible diffusion; fatty acid transport (18:1(11Z))): octadecenoate [outside] = octadecenoate [inside]
- ModelSEED rxn34367 (fatty acid transport (18:1(11Z)); Octadecenoate (n-C18:1) transport in via uniport; Octadecenoate (n-C18:1) transport via facilitated irreversible diffusion; R_FA18111Zh): octadecenoate [outside] = octadecenoate [inside]
